Pathway figure: The “MTR safeguard mechanism” protects genomic integrity in response to stress-induced outbursts of transcription during S phase
Paper: A novel mechanism for the prevention of transcription replication conflicts. Berta Canal, et al. Mol Cell Oncol. 2018;5(3):e1451233. PMC6149842, F1
Possible Homo sapiens genes, matched automatically to the figure's text: MRC1

Caption: The “MTR safeguard mechanism” protects genomic integrity in response to stress-induced outbursts of transcription during S phase. Cells induce a conserved transcriptional signature known as the ESR upon environmental stresses such as osmo (NaCl), heat (37ºC), oxidative (H2O2) or low glucose as well as to mutations that reduce cell fitness. (A) Mrc1 is phosphorylated at the N-terminus by multiple signaling kinases (e.g. Hog1, Mpk1, Psk1 or Snf1), which delays replication to maintain genomic integrity upon stress. (B) The unphosphorylatable mutant of Mrc1 (mrc13A) fails to delay replication and accumulates TAR and genomic instability due to collisions between RNA and DNA polymerases. The role of Mrc1 in the MTR is fully independent of the DNA damage checkpoint pathway.
